EC 2.7.7.60: 2-C-methyl-D-erythritol 4-phosphate cytidylyltransferase

Other names: 4-diphosphocytidyl-2-C-methyl-D-erythritol synthase; MCT; MEP cytidylyltransferase
Class: Transferases (EC 2.-.-.-) > Transferring phosphorus-containing groups (EC 2.7.-.-) > Nucleotidyltransferases (EC 2.7.7.-)
Reaction catalysed:
- 2-C-methyl-D-erythritol 4-phosphate + CTP + H(+) = 4-CDP-2-C-methyl-D-erythritol + diphosphate
Rhea reactions: 2-C-methyl-D-erythritol 4-phosphate + CTP + H(+) = 4-CDP-2-C-methyl-D-erythritol + diphosphate (RHEA:13429)
Comments:
- ATP or UTP can replace CTP, but both are less effective.
- GTP and TTP are not substrates.
- Forms part of an alternative nonmevalonate pathway for terpenoid biosynthesis.
Cofactors recorded on its proteins: a divalent metal cation (95), Mg(2+) (2), Mn(2+) (2), Ni(2+) (1), Co(2+) (1)
Pathways recorded on its proteins:
- Isoprenoid biosynthesis; isopentenyl diphosphate biosynthesis via DXP pathway; isopentenyl diphosphate from 1-deoxy-D-xylulose 5-phosphate (549)

Swiss-Prot proteins (455 in 455 organisms):
- Acaryochloris marina (strain MBIC 11017): ispD (B0C9F6)
- Acidithiobacillus ferrooxidans (strain ATCC 23270 / DSM 14882 / CIP 104768 / NCIMB 8455) (Ferrobacillus ferrooxidans (strain ATCC 23270)): ispD (B7J4C0)
- Acidithiobacillus ferrooxidans (strain ATCC 53993 / BNL-5-31) (Leptospirillum ferrooxidans (ATCC 53993)): ispD (B5EMB5)
- Acidobacterium capsulatum (strain ATCC 51196 / DSM 11244 / BCRC 80197 / JCM 7670 / NBRC 15755 / NCIMB 13165 / 161): ispD (C1F763)
- Acinetobacter baumannii (strain ACICU): ispD (B2I2A2)
- Acinetobacter baumannii (strain ATCC 17978 / DSM 105126 / CIP 53.77 / LMG 1025 / NCDC KC755 / 5377): ispD (A3M5X8)
- Acinetobacter baumannii (strain AYE): ispD (B0V5E6)
- Acinetobacter baumannii (strain SDF): ispD (B0VQH8)
- Acinetobacter baylyi (strain ATCC 33305 / BD413 / ADP1): ispD (Q6FAU1)
- Actinobacillus pleuropneumoniae serotype 3 (strain JL03): ispD (B0BP82)
- Actinobacillus pleuropneumoniae serotype 5b (strain L20): ispD (A3N0G2)
- Actinobacillus pleuropneumoniae serotype 7 (strain AP76): ispD (B3H1E1)
- Actinobacillus succinogenes (strain ATCC 55618 / DSM 22257 / CCUG 43843 / 130Z): ispD (A6VQY1)
- Aeromonas hydrophila subsp. hydrophila (strain ATCC 7966 / DSM 30187 / BCRC 13018 / CCUG 14551 / JCM 1027 / KCTC 2358 / NCIMB 9240 / NCTC 8049): ispD (A0KGH5)
- Agrobacterium fabrum (strain C58 / ATCC 33970) (Agrobacterium tumefaciens (strain C58)): ispDF (Q8UFF4)
- Albidiferax ferrireducens (strain ATCC BAA-621 / DSM 15236 / T118) (Rhodoferax ferrireducens): ispDF (Q21YT7)
- Aliarcobacter butzleri (strain RM4018) (Arcobacter butzleri): ispDF (A8ER37)
- Aliivibrio fischeri (strain ATCC 700601 / ES114) (Vibrio fischeri): ispD (Q5E328)
- Aliivibrio fischeri (strain MJ11) (Vibrio fischeri): ispD (B5FAF7)
- Aliivibrio salmonicida (strain LFI1238) (Vibrio salmonicida (strain LFI1238)): ispD (B6EKL6)
- Alkaliphilus metalliredigens (strain QYMF): ispD (A6TWL0)
- Alkaliphilus oremlandii (strain OhILAs) (Clostridium oremlandii (strain OhILAs)): ispD (A8MLB1)
- Alteromonas mediterranea (strain DSM 17117 / CIP 110805 / LMG 28347 / Deep ecotype): ispD1 (B4RZG5)
- Anaeromyxobacter dehalogenans (strain 2CP-C): ispDF (Q2IQG8)
- Anaeromyxobacter sp. (strain Fw109-5): ispDF (A7HDA2)
- Aquifex aeolicus (strain VF5): ispD (O67343)
- Arabidopsis thaliana (Mouse-ear cress): ISPD (P69834)
- Aromatoleum aromaticum (strain DSM 19018 / LMG 30748 / EbN1) (Azoarcus sp. (strain EbN1)): ispD (Q5NYJ9)
- Azoarcus olearius: ispD (A1K644)
- Azobacteroides pseudotrichonymphae genomovar. CFP2: ispD (B6YQA2)
- Azorhizobium caulinodans (strain ATCC 43989 / DSM 5975 / JCM 20966 / LMG 6465 / NBRC 14845 / NCIMB 13405 / ORS 571): ispDF (A8IBL6)
- Bacillus anthracis: ispD (Q81VV5)
- Bacillus cereus (strain ATCC 10987 / NRS 248): ispD (Q73FC1)
- Bacillus cereus (strain ATCC 14579 / DSM 31 / CCUG 7414 / JCM 2152 / NBRC 15305 / NCIMB 9373 / NCTC 2599 / NRRL B-3711): ispD (Q81J63)
- Bacillus cereus (strain ZK / E33L): ispD (Q63HB4)
- Bacillus cytotoxicus (strain DSM 22905 / CIP 110041 / 391-98 / NVH 391-98): ispD (A7GJZ7)
- Bacillus licheniformis (strain ATCC 14580 / DSM 13 / JCM 2505 / CCUG 7422 / NBRC 12200 / NCIMB 9375 / NCTC 10341 / NRRL NRS-1264 / Gibson 46): ispD (Q65PD2)
- Bacillus mycoides (strain KBAB4) (Bacillus weihenstephanensis): ispD (A9VN98)
- Bacillus pumilus (strain SAFR-032): ispD (A8F958)
- Bacillus subtilis (strain 168): ispD (Q06755)
- Bacillus thuringiensis (strain Al Hakam): ispD (A0R8F7)
- Bacillus thuringiensis subsp. konkukian (strain 97-27): ispD (Q6HPT2)
- Bacillus velezensis (strain DSM 23117 / BGSC 10A6 / LMG 26770 / FZB42) (Bacillus amyloliquefaciens subsp. plantarum): ispD (A7Z0L2)
- Bacteroides fragilis (strain ATCC 25285 / DSM 2151 / CCUG 4856 / JCM 11019 / LMG 10263 / NCTC 9343 / Onslow / VPI 2553 / EN-2): ispD (Q5L917)
- Bacteroides fragilis (strain YCH46): ispD (Q64P77)
- Bacteroides thetaiotaomicron (strain ATCC 29148 / DSM 2079 / JCM 5827 / CCUG 10774 / NCTC 10582 / VPI-5482 / E50): ispD (Q8A0U8)
- Bartonella bacilliformis (strain ATCC 35685 / KC583 / Herrer 020/F12,63): ispDF (A1USA2)
- Bartonella henselae (strain ATCC 49882 / DSM 28221 / CCUG 30454 / Houston 1) (Rochalimaea henselae): ispDF (Q6G3Z8)
- Bartonella quintana (strain Toulouse) (Rochalimaea quintana): ispDF (Q6G164)
- Bartonella tribocorum (strain DSM 28219 / CCUG 45778 / CIP 105476 / IBS 506): ispDF (A9IS87)
- Baumannia cicadellinicola subsp. Homalodisca coagulata: ispD (Q1LTP8)
- Bifidobacterium longum (strain DJO10A): ispD (B3DTQ9)
- Bifidobacterium longum (strain NCC 2705): ispD (Q8G7E2)
- Bifidobacterium longum subsp. infantis (strain ATCC 15697 / DSM 20088 / JCM 1222 / NCTC 11817 / S12): ispD (B7GMX1)
- Blochmanniella pennsylvanica (strain BPEN): ispD (Q494E8)
- Bordetella bronchiseptica (strain ATCC BAA-588 / NCTC 13252 / RB50) (Alcaligenes bronchisepticus): ispD (Q7WCW3)
- Bordetella parapertussis (strain 12822 / ATCC BAA-587 / NCTC 13253): ispD (Q7W5C9)
- Bordetella pertussis (strain Tohama I / ATCC BAA-589 / NCTC 13251): ispD (Q7VZN2)
- Bordetella petrii (strain ATCC BAA-461 / DSM 12804 / CCUG 43448 / CIP 107267 / Se-1111R): ispD (A9II44)
- Bradyrhizobium diazoefficiens (strain JCM 10833 / BCRC 13528 / IAM 13628 / NBRC 14792 / USDA 110): ispDF (Q89LQ8)
- Bradyrhizobium sp. (strain BTAi1 / ATCC BAA-1182): ispDF (A5EIY9)
- Bradyrhizobium sp. (strain ORS 278): ispDF (A4YUQ7)
- Brucella abortus (strain 2308): ispDF (Q2YPW1)
- Brucella abortus biovar 1 (strain 9-941): ispDF (Q57D18)
- Brucella anthropi (strain ATCC 49188 / DSM 6882 / CCUG 24695 / JCM 21032 / LMG 3331 / NBRC 15819 / NCTC 12168 / Alc 37) (Ochrobactrum anthropi): ispDF (A6X0N1)
- Brucella melitensis biotype 1 (strain ATCC 23456 / CCUG 17765 / NCTC 10094 / 16M): ispDF (Q8YHD8)
- Brucella ovis (strain ATCC 25840 / 63/290 / NCTC 10512): ispDF (A5VQP4)
- Brucella suis biovar 1 (strain 1330): ispDF (Q8G0H4)
- Buchnera aphidicola subsp. Acyrthosiphon pisum (strain APS) (Acyrthosiphon pisum symbiotic bacterium): ispD (P57495)
- Buchnera aphidicola subsp. Schizaphis graminum (strain Sg): ispD (Q8K9D6)
- Burkholderia ambifaria (strain ATCC BAA-244 / DSM 16087 / CCUG 44356 / LMG 19182 / AMMD) (Burkholderia cepacia (strain AMMD)): ispD (Q0BED6)
- Burkholderia cenocepacia (strain ATCC BAA-245 / DSM 16553 / LMG 16656 / NCTC 13227 / J2315 / CF5610) (Burkholderia cepacia (strain J2315)): ispD (B4EC23)
- Burkholderia cenocepacia (strain HI2424): ispD (A0K867)
- Burkholderia lata (strain ATCC 17760 / DSM 23089 / LMG 22485 / NCIMB 9086 / R18194 / 383): ispD (Q39FB8)
- Burkholderia mallei (strain ATCC 23344): ispD (Q62JI5)
- Burkholderia mallei (strain NCTC 10229): ispD (A2SBD6)
- Burkholderia mallei (strain NCTC 10247): ispD (A3MKM4)
- Burkholderia mallei (strain SAVP1): ispD (A1V500)
- Burkholderia multivorans (strain ATCC 17616 / 249): ispD (A9AIT5)
- Burkholderia orbicola (strain AU 1054): ispD (Q1BHA5)
- Burkholderia pseudomallei (strain 1106a): ispD (A3NWE0)
- Burkholderia pseudomallei (strain 1710b): ispD (Q3JR99)
- Burkholderia pseudomallei (strain 668): ispD (A3NAL9)
- Burkholderia pseudomallei (strain K96243): ispD (Q63T70)
- Burkholderia thailandensis (strain ATCC 700388 / DSM 13276 / CCUG 48851 / CIP 106301 / E264): ispD (Q2SWT6)
- Burkholderia vietnamiensis (strain G4 / LMG 22486) (Burkholderia cepacia (strain R1808)): ispD (A4JF20)
- Caldanaerobacter subterraneus subsp. tengcongensis (strain DSM 15242 / JCM 11007 / NBRC 100824 / MB4) (Thermoanaerobacter tengcongensis): ispD (Q8R7S6)
- Caldicellulosiruptor bescii (strain ATCC BAA-1888 / DSM 6725 / KCTC 15123 / Z-1320) (Anaerocellum thermophilum): ispD (B9MJW2)
- Caldicellulosiruptor saccharolyticus (strain ATCC 43494 / DSM 8903 / Tp8T 6331): ispD (A4XLJ3)
- Campylobacter concisus (strain 13826): ispDF (A7ZCQ2)
- Campylobacter curvus (strain 525.92): ispDF (A7GZI1)
- Campylobacter fetus subsp. fetus (strain 82-40): ispDF (A0RN28)
- Campylobacter hominis (strain ATCC BAA-381 / DSM 21671 / CCUG 45161 / LMG 19568 / NCTC 13146 / CH001A): ispDF (A7I1V2)
- Campylobacter jejuni (strain RM1221): ispDF (Q5HSI4)
- Campylobacter jejuni subsp. doylei (strain ATCC BAA-1458 / RM4099 / 269.97): ispDF (A7H5V8)
- Campylobacter jejuni subsp. jejuni serotype O:2 (strain ATCC 700819 / NCTC 11168): ispDF (Q9PM68)
- Campylobacter jejuni subsp. jejuni serotype O:23/36 (strain 81-176): ispDF (A1W1K9)
- Campylobacter jejuni subsp. jejuni serotype O:6 (strain 81116 / NCTC 11828): ispDF (A8FNR8)
- Campylobacter lari (strain RM2100 / D67 / ATCC BAA-1060): ispDF (B9KEX3)
- Carboxydothermus hydrogenoformans (strain ATCC BAA-161 / DSM 6008 / Z-2901): ispD (Q3A9N7)
- Caulobacter vibrioides (strain ATCC 19089 / CIP 103742 / CB 15) (Caulobacter crescentus): ispDF (Q9A7I5)
- Caulobacter vibrioides (strain NA1000 / CB15N) (Caulobacter crescentus): ispDF (B8GW85)
- Cereibacter sphaeroides (strain ATCC 17023 / DSM 158 / JCM 6121 / CCUG 31486 / LMG 2827 / NBRC 12203 / NCIMB 8253 / ATH 2.4.1.) (Rhodobacter sphaeroides): ispD (Q3J2K9)
- Cereibacter sphaeroides (strain ATCC 17025 / ATH 2.4.3) (Rhodobacter sphaeroides): ispD (A4WSL5)
- Cereibacter sphaeroides (strain ATCC 17029 / ATH 2.4.9) (Rhodobacter sphaeroides): ispD (A3PJQ3)
- Cereibacter sphaeroides (strain KD131 / KCTC 12085) (Rhodobacter sphaeroides): ispD (B9KSH8)
- Chelativorans sp. (strain BNC1): ispDF (Q11HV9)
- Chlamydia abortus (strain DSM 27085 / S26/3) (Chlamydophila abortus): ispD (Q5L6V2)
- Chlamydia caviae (strain ATCC VR-813 / DSM 19441 / 03DC25 / GPIC) (Chlamydophila caviae): ispD (Q824I4)
- Chlamydia felis (strain Fe/C-56) (Chlamydophila felis): ispD (Q253C1)
- Chlamydia muridarum (strain MoPn / Nigg): ispD (Q9PJT1)
- Chlamydia pneumoniae (Chlamydophila pneumoniae): ispD (Q9Z7X5)
- Chlamydia trachomatis serovar A (strain ATCC VR-571B / DSM 19440 / HAR-13): ispD (Q3KLN6)
- Chlamydia trachomatis serovar D (strain ATCC VR-885 / DSM 19411 / UW-3/Cx): ispD (O84468)
- Chlamydia trachomatis serovar L2 (strain ATCC VR-902B / DSM 19102 / 434/Bu): ispD (B0B835)
- Chlamydia trachomatis serovar L2b (strain UCH-1/proctitis): ispD (B0BCA0)
- Chlorobaculum parvum (strain DSM 263 / NCIMB 8327) (Chlorobium vibrioforme subsp. thiosulfatophilum): ispD (B3QP85)
- Chlorobaculum tepidum (strain ATCC 49652 / DSM 12025 / NBRC 103806 / TLS) (Chlorobium tepidum): ispD (Q8KCU3)
- Chlorobium chlorochromatii (strain CaD3): ispD (Q3AS33)
- Chlorobium luteolum (strain DSM 273 / BCRC 81028 / 2530) (Pelodictyon luteolum): ispD (Q3B3A7)
- Chlorobium phaeobacteroides (strain BS1): ispD (B3EQ34)
- Chlorobium phaeovibrioides (strain DSM 265 / 1930) (Prosthecochloris vibrioformis (strain DSM 265)): ispD (A4SF04)
- Chloroherpeton thalassium (strain ATCC 35110 / GB-78): ispD (B3QXK8)
- Chromobacterium violaceum (strain ATCC 12472 / DSM 30191 / JCM 1249 / CCUG 213 / NBRC 12614 / NCIMB 9131 / NCTC 9757 / MK): ispD (Q7NYL6)
- Chromohalobacter israelensis (strain ATCC BAA-138 / DSM 3043 / CIP 106854 / NCIMB 13768 / 1H11) (Chromohalobacter salexigens): ispD (Q1QU73)
- Citrobacter koseri (strain ATCC BAA-895 / CDC 4225-83 / SGSC4696): ispD (A8ANW1)
- Clavibacter michiganensis subsp. michiganensis (strain NCPPB 382): ispDF (A5CTY4)
- Clostridioides difficile (strain 630) (Peptoclostridium difficile): ispD (Q18CD1)
- Clostridium acetobutylicum (strain ATCC 824 / DSM 792 / JCM 1419 / IAM 19013 / LMG 5710 / NBRC 13948 / NRRL B-527 / VKM B-1787 / 2291 / W): ispD (Q97EC9)
- Clostridium beijerinckii (strain ATCC 51743 / NCIMB 8052) (Clostridium acetobutylicum): ispD (A6LPN9)
- Clostridium botulinum (strain 657 / Type Ba4): ispD (C3KVS6)
- Clostridium botulinum (strain ATCC 19397 / Type A): ispD (A7FZ94)
- Clostridium botulinum (strain Eklund 17B / Type B): ispD (B2TIF4)
- Clostridium botulinum (strain Hall / ATCC 3502 / NCTC 13319 / Type A): ispD (A5I7N1)
- Clostridium botulinum (strain Kyoto / Type A2): ispD (C1FMX6)
- Clostridium botulinum (strain Langeland / NCTC 10281 / Type F): ispD (A7GJ99)
- Clostridium botulinum (strain Loch Maree / Type A3): ispD (B1KTA8)
- Clostridium botulinum (strain Okra / Type B1): ispD (B1IGH9)
- Clostridium kluyveri (strain ATCC 8527 / DSM 555 / NBRC 12016 / NCIMB 10680 / K1): ispD (A5N4M5)
- Clostridium kluyveri (strain NBRC 12016): ispD (B9DY87)
- Clostridium novyi (strain NT): ispD (A0PXS4)
- Clostridium perfringens (strain 13 / Type A): ispD (Q8XHQ3)
- Clostridium perfringens (strain ATCC 13124 / DSM 756 / JCM 1290 / NCIMB 6125 / NCTC 8237 / Type A): ispD (Q0TMM2)
- Clostridium perfringens (strain SM101 / Type A): ispD (Q0SQB9)
- Clostridium tetani (strain Massachusetts / E88): ispD (Q890M1)
- Colwellia psychrerythraea (strain 34H / ATCC BAA-681) (Vibrio psychroerythus): ispD (Q487E9)
- Corynebacterium diphtheriae (strain ATCC 700971 / NCTC 13129 / Biotype gravis): ispD (Q6NFC1)
- Corynebacterium efficiens (strain DSM 44549 / YS-314 / AJ 12310 / JCM 11189 / NBRC 100395): ispD (Q8FMI3)
- Corynebacterium glutamicum (strain ATCC 13032 / DSM 20300 / JCM 1318 / BCRC 11384 / CCUG 27702 / LMG 3730 / NBRC 12168 / NCIMB 10025 / NRRL B-2784 / 534): ispD (Q8NMB8)
- Corynebacterium glutamicum (strain R): ispD (A4QH60)
- Corynebacterium jeikeium (strain K411): ispD (Q4JXJ7)
- Crocosphaera subtropica (strain ATCC 51142 / BH68) (Cyanothece sp. (strain ATCC 51142)): ispD (B1WSY4)
- Cronobacter sakazakii (strain ATCC BAA-894) (Enterobacter sakazakii): ispD (A7MJ57)
- Cupriavidus pinatubonensis (strain JMP 134 / LMG 1197) (Cupriavidus necator (strain JMP 134)): ispD (Q472F2)
- Cutibacterium acnes (strain DSM 16379 / KPA171202) (Propionibacterium acnes): ispD (Q6AAV8)
- Dechloromonas aromatica (strain RCB): ispD (Q47EL2)
- Dehalococcoides mccartyi (strain ATCC BAA-2100 / JCM 16839 / KCTC 5957 / BAV1): ispD (A5FP88)
- Dehalococcoides mccartyi (strain ATCC BAA-2266 / KCTC 15142 / 195) (Dehalococcoides ethenogenes (strain 195)): ispD (Q3ZAD7)
- Dehalococcoides mccartyi (strain CBDB1): ispD (Q3ZWE1)
- Deinococcus geothermalis (strain DSM 11300 / CIP 105573 / AG-3a): ispD (Q1J200)
- Deinococcus radiodurans (strain ATCC 13939 / DSM 20539 / JCM 16871 / CCUG 27074 / LMG 4051 / NBRC 15346 / NCIMB 9279 / VKM B-1422 / R1): ispD (Q9RR90)
- Desulforamulus reducens (strain ATCC BAA-1160 / DSM 100696 / MI-1) (Desulfotomaculum reducens): ispD (A4J0Y3)
- Desulforudis audaxviator (strain MP104C): ispDF (B1I0S9)
- Desulfotalea psychrophila (strain LSv54 / DSM 12343): ispDF (Q6ARN9)
- Dictyoglomus thermophilum (strain ATCC 35947 / DSM 3960 / H-6-12): ispD (B5YF77)
- Dinoroseobacter shibae (strain DSM 16493 / NCIMB 14021 / DFL 12): ispDF (A8LKV5)
- Ectopseudomonas mendocina (strain ymp) (Pseudomonas mendocina): ispD (A4XWR9)
- Ehrlichia sennetsu (strain ATCC VR-367 / Miyayama) (Neorickettsia sennetsu): ispD (Q2GEM3)
- Endomicrobium trichonymphae: ispD (B1GYT4)
- Enterobacter sp. (strain 638): ispD (A4WDV2)
- Erythrobacter litoralis (strain HTCC2594): ispDF (Q2NAE1)
- Escherichia coli (strain 55989 / EAEC): ispD (B7LEG5)
- Escherichia coli (strain ATCC 8739 / DSM 1576 / NBRC 3972 / NCIMB 8545 / WDCM 00012 / Crooks): ispD (B1IUT2)
- Escherichia coli (strain K12 / DH10B): ispD (B1XCS3)
- Escherichia coli (strain K12 / MC4100 / BW2952): ispD (C4ZZQ1)
- Escherichia coli (strain K12): ispD (Q46893)
- Escherichia coli (strain SE11): ispD (B6I6D7)
- Escherichia coli (strain SMS-3-5 / SECEC): ispD (B1LQ67)
- Escherichia coli (strain UTI89 / UPEC): ispD (Q1R7U4)
- Escherichia coli O127:H6 (strain E2348/69 / EPEC): ispD (B7UHG6)
- Escherichia coli O139:H28 (strain E24377A / ETEC): ispD (A7ZQJ1)
- Escherichia coli O157:H7: ispD (Q8X7Y4)
- Escherichia coli O157:H7 (strain EC4115 / EHEC): ispD (B5Z3A9)
- Escherichia coli O17:K52:H18 (strain UMN026 / ExPEC): ispD (B7N6X7)
- Escherichia coli O1:K1 / APEC: ispD (A1AEU1)
- Escherichia coli O45:K1 (strain S88 / ExPEC): ispD (B7MKM1)
- Escherichia coli O6:H1 (strain CFT073 / ATCC 700928 / UPEC): ispD (Q8FEJ5)
- Escherichia coli O6:K15:H31 (strain 536 / UPEC): ispD (Q0TEB1)
- Escherichia coli O7:K1 (strain IAI39 / ExPEC): ispD (B7NT91)
- Escherichia coli O8 (strain IAI1): ispD (B7LXF9)
- Escherichia coli O81 (strain ED1a): ispD (B7MYQ2)
- Escherichia coli O9:H4 (strain HS): ispD (A8A3M6)
- Escherichia fergusonii (strain ATCC 35469 / DSM 13698 / CCUG 18766 / IAM 14443 / JCM 21226 / LMG 7866 / NBRC 102419 / NCTC 12128 / CDC 0568-73): ispD (B7LWK8)
- Frankia casuarinae (strain DSM 45818 / CECT 9043 / HFP020203 / CcI3): ispD (Q2J542)
- Fusobacterium nucleatum subsp. nucleatum (strain ATCC 25586 / DSM 15643 / BCRC 10681 / CIP 101130 / JCM 8532 / KCTC 2640 / LMG 13131 / VPI 4355): ispD (Q8R6H2)
- Geobacillus kaustophilus (strain HTA426): ispD (Q5L433)
- Geobacillus thermodenitrificans (strain NG80-2): ispD (A4IJG4)
- Geobacter metallireducens (strain ATCC 53774 / DSM 7210 / GS-15): ispD (Q39ZL5)
- Geobacter sulfurreducens (strain ATCC 51573 / DSM 12127 / PCA): ispD (Q746Z9)
- Geotalea uraniireducens (strain Rf4) (Geobacter uraniireducens): ispD (A5G938)
- Gillisella ampelina (strain ATCC BAA-846 / DSM 112012 / S4) (Agrobacterium vitis): ispDF (B9JW91)
- Gloeobacter violaceus (strain ATCC 29082 / PCC 7421): ispD (Q7NGU6)
- Gluconobacter oxydans (strain 621H) (Gluconobacter suboxydans): ispDF (Q5FQD6)
- Granulibacter bethesdensis (strain ATCC BAA-1260 / CGDNIH1): ispDF (Q0BTD5)
- Haemophilus ducreyi (strain 35000HP / ATCC 700724): ispD (Q7VLT5)
- Haemophilus influenzae (strain 86-028NP): ispD (Q4QMP4)
- Haemophilus influenzae (strain ATCC 51907 / DSM 11121 / KW20 / Rd): ispD (O05029)
- Haemophilus influenzae (strain PittEE): ispD (A5UE59)
- Haemophilus influenzae (strain PittGG): ispD (A5UHG1)
- Hahella chejuensis (strain KCTC 2396): ispD (Q2SKW7)
- Halalkalibacterium halodurans (strain ATCC BAA-125 / DSM 18197 / FERM 7344 / JCM 9153 / C-125) (Bacillus halodurans): ispD (Q9KGF8)
- Halorhodospira halophila (strain DSM 244 / SL1) (Ectothiorhodospira halophila (strain DSM 244 / SL1)): ispD (A1WWZ0)
- Helicobacter acinonychis (strain Sheeba): ispDF (Q17WU1)
- Helicobacter hepaticus (strain ATCC 51449 / 3B1): ispDF (Q7VFU3)
- Helicobacter pylori (strain ATCC 700392 / 26695) (Campylobacter pylori): ispDF (O25664)
- Helicobacter pylori (strain DSM 105292 / G27): ispDF (B5Z6H4)
- Helicobacter pylori (strain HPAG1): ispDF (Q1CU78)
- Helicobacter pylori (strain J99 / ATCC 700824) (Campylobacter pylori J99): ispDF (Q9ZM19)
- Helicobacter pylori (strain P12): ispDF (B6JL03)
- Helicobacter pylori (strain Shi470): ispDF (B2USR1)
- Hyphomonas neptunium (strain ATCC 15444): ispDF (Q0C0N0)
- Idiomarina loihiensis (strain ATCC BAA-735 / DSM 15497 / L2-TR): ispD (Q5QUC3)
- Jannaschia sp. (strain CCS1): ispDF (Q28Q60)
- Klebsiella pneumoniae subsp. pneumoniae (strain ATCC 700721 / MGH 78578): ispD (A6TD39)
- Klebsiella variicola (strain 342) (Klebsiella pneumoniae): ispD (B5XV34)
- Lachnoclostridium phytofermentans (strain ATCC 700394 / DSM 18823 / ISDg) (Clostridium phytofermentans): ispD (A9KSU6)
- Lachnospira eligens (strain ATCC 27750 / DSM 3376 / VPI C15-48 / C15-B4) (Eubacterium eligens): ispD (C4Z312)
- Laribacter hongkongensis (strain HLHK9): ispD (C1D558)
- Lawsonia intracellularis (strain PHE/MN1-00): ispDF (Q1MR76)
- Leifsonia xyli subsp. xyli (strain CTCB07): ispDF (Q6ADI0)
- Leptospira borgpetersenii serovar Hardjo-bovis (strain JB197): ispD (Q04VR0)
- Leptospira borgpetersenii serovar Hardjo-bovis (strain L550): ispD (Q04XR1)
- Leptospira interrogans serogroup Icterohaemorrhagiae serovar Lai (strain 56601): ispD (Q8F7A0)
- Leptospira interrogans serogroup Icterohaemorrhagiae serovar copenhageni (strain Fiocruz L1-130): ispD (Q72P59)
- Listeria innocua serovar 6a (strain ATCC BAA-680 / CLIP 11262): ispD (Q92F40)
- Listeria monocytogenes serotype 4b (strain F2365): ispD (Q724H7)
- Listeria monocytogenes serovar 1/2a (strain ATCC BAA-679 / EGD-e): ispD (Q8YAB5)
- Lysinibacillus sphaericus (strain C3-41): ispD (B1HNM7)
- Mannheimia succiniciproducens (strain KCTC 0769BP / MBEL55E): ispD (Q65Q78)
- Maricaulis maris (strain MCS10) (Caulobacter maris): ispDF (Q0APQ6)
- Mesorhizobium japonicum (strain LMG 29417 / CECT 9101 / MAFF 303099) (Mesorhizobium loti (strain MAFF 303099)): ispDF (Q98MX9)
- Methylococcus capsulatus (strain ATCC 33009 / NCIMB 11132 / Bath): ispD (Q604M2)
- Microcystis aeruginosa (strain NIES-843 / IAM M-2473): ispD (B0JUF7)
- Moorella thermoacetica (strain ATCC 39073 / JCM 9320): ispD (Q2RFM0)
- Mycobacterium bovis (strain ATCC BAA-935 / AF2122/97): ispD (Q7TW54)
- Mycobacterium bovis (strain BCG / Pasteur 1173P2): ispD (A1KPR8)
- Mycobacterium bovis (strain BCG / Tokyo 172 / ATCC 35737 / TMC 1019): ispD (C1AI41)
- Mycobacterium leprae (strain Br4923): ispD (B8ZUA7)
- Mycobacterium leprae (strain TN): ispD (Q9CCW6)
- Mycobacterium marinum (strain ATCC BAA-535 / M): ispD (B2HJ23)
- Mycobacterium tuberculosis (strain ATCC 25177 / H37Ra): ispD (A5U8Q7)
- Mycobacterium tuberculosis (strain ATCC 25618 / H37Rv): ispD (P9WKG9)
- Mycobacterium tuberculosis (strain CDC 1551 / Oshkosh): ispD (P9WKG8)
- Mycobacterium ulcerans (strain Agy99): ispD (A0PV29)
- Mycolicibacterium paratuberculosis (strain ATCC BAA-968 / K-10) (Mycobacterium paratuberculosis): ispD (Q743W5)
- Neisseria gonorrhoeae (strain ATCC 700825 / FA 1090): ispD (Q5F829)
- Neisseria gonorrhoeae (strain NCCP11945): ispD (B4RL14)
- Neisseria meningitidis serogroup A / serotype 4A (strain DSM 15465 / Z2491): ispD (Q9JTM3)
- Neisseria meningitidis serogroup B (strain ATCC BAA-335 / MC58): ispD (Q9JYM4)
- Neisseria meningitidis serogroup C (strain 053442): ispD (A9M0U7)
- Neisseria meningitidis serogroup C / serotype 2a (strain ATCC 700532 / DSM 15464 / FAM18): ispD (A1KUV0)
- Nitratidesulfovibrio vulgaris (strain ATCC 29579 / DSM 644 / CCUG 34227 / NCIMB 8303 / VKM B-1760 / Hildenborough) (Desulfovibrio vulgaris): ispDF (Q72C30)
- Nitratidesulfovibrio vulgaris (strain DP4) (Desulfovibrio vulgaris): ispDF (A1VDX6)
- Nitratiruptor sp. (strain SB155-2): ispDF (A6Q2K0)
- Nitrobacter hamburgensis (strain DSM 10229 / NCIMB 13809 / X14): ispDF (Q1QM99)
- Nitrobacter winogradskyi (strain ATCC 25391 / DSM 10237 / CIP 104748 / NCIMB 11846 / Nb-255): ispDF (Q3SSN8)
- Nitrosococcus oceani (strain ATCC 19707 / BCRC 17464 / JCM 30415 / NCIMB 11848 / C-107): ispD (Q3JCS9)
- Nitrosomonas europaea (strain ATCC 19718 / CIP 103999 / KCTC 2705 / NBRC 14298): ispD (Q82UR9)
- Nitrosomonas eutropha (strain DSM 101675 / C91 / Nm57): ispD (Q0AFW3)
- Nitrosospira multiformis (strain ATCC 25196 / NCIMB 11849 / C 71): ispD (Q2Y751)
- Nocardia farcinica (strain IFM 10152): ispD (Q5Z2R3)
- Nostoc punctiforme (strain ATCC 29133 / PCC 73102): ispD (B2J1D2)
- Nostoc sp. (strain PCC 7120 / SAG 25.82 / UTEX 2576): ispD (Q8YLX9)
- Novosphingobium aromaticivorans (strain ATCC 700278 / DSM 12444 / CCUG 56034 / CIP 105152 / NBRC 16084 / F199): ispDF (Q2G708)
- Oleidesulfovibrio alaskensis (strain ATCC BAA-1058 / DSM 17464 / G20) (Desulfovibrio alaskensis): ispDF (Q310X3)
- Oryza sativa subsp. japonica (Rice): ISPD (Q5N8G1)
- Paraburkholderia phymatum (strain DSM 17167 / CIP 108236 / LMG 21445 / STM815) (Burkholderia phymatum): ispD (B2JGK2)
- Paraburkholderia phytofirmans (strain DSM 17436 / LMG 22146 / PsJN) (Burkholderia phytofirmans): ispD (B2T3X2)
- Paraburkholderia xenovorans (strain LB400): ispD (Q13Z31)
- Paracoccus denitrificans (strain Pd 1222): ispDF (A1B890)
- Paramagnetospirillum magneticum (strain ATCC 700264 / AMB-1) (Magnetospirillum magneticum): ispDF (Q2W4Q8)
- Parasynechococcus marenigrum (strain WH8102): ispD (Q7U559)
- Parvibaculum lavamentivorans (strain DS-1 / DSM 13023 / NCIMB 13966): ispDF (A7HXV6)
- Pasteurella multocida (strain Pm70): ispD (P57953)
- Pectobacterium atrosepticum (strain SCRI 1043 / ATCC BAA-672) (Erwinia carotovora subsp. atroseptica): ispD (Q6D1B3)
- Pectobacterium carotovorum subsp. carotovorum (strain PC1): ispD (C6DDG2)
- Pelagibacter ubique (strain HTCC1062): ispDF (Q4FM31)
- Pelodictyon phaeoclathratiforme (strain DSM 5477 / BU-1): ispD (B4SAG7)
- Pelotomaculum thermopropionicum (strain DSM 13744 / JCM 10971 / SI): ispD (A5D5L4)
- Petrotoga mobilis (strain DSM 10674 / SJ95): ispD (A9BHR2)
- Phocaeicola vulgatus (strain ATCC 8482 / DSM 1447 / JCM 5826 / CCUG 4940 / NBRC 14291 / NCTC 11154) (Bacteroides vulgatus): ispD (A6KXL8)
- Photobacterium profundum (strain SS9): ispD (Q6LMT3)
- Photorhabdus laumondii subsp. laumondii (strain DSM 15139 / CIP 105565 / TT01) (Photorhabdus luminescens subsp. laumondii): ispD (Q7N8K7)
- Porphyromonas gingivalis (strain ATCC 33277 / DSM 20709 / CIP 103683 / JCM 12257 / NCTC 11834 / 2561): ispD (B2RJ15)
- Porphyromonas gingivalis (strain ATCC BAA-308 / W83): ispD (Q7MUQ9)
- Prochlorococcus marinus (strain AS9601): ispD (A2BPT7)
- Prochlorococcus marinus (strain MIT 9211): ispD (A9BE76)
- Prochlorococcus marinus (strain MIT 9215): ispD (A8G3G9)
- Prochlorococcus marinus (strain MIT 9301): ispD (A3PBH7)
- Prochlorococcus marinus (strain MIT 9312): ispD (Q31C80)
- Prochlorococcus marinus (strain MIT 9313): ispD (Q7V647)
- Prochlorococcus marinus (strain MIT 9515): ispD (A2BVB5)
- Prochlorococcus marinus (strain NATL2A): ispD (Q46GW4)
- Prochlorococcus marinus (strain SARG / CCMP1375 / SS120): ispD (Q7VDC7)
- Prochlorococcus marinus subsp. pastoris (strain CCMP1986 / NIES-2087 / MED4): ispD (Q7V2M1)
- Prosthecochloris aestuarii (strain DSM 271 / SK 413): ispD (B4S8U7)
- Protochlamydia amoebophila (strain UWE25): ispD (Q6MEE8)
- Pseudoalteromonas atlantica (strain T6c / ATCC BAA-1087): ispD (Q15P31)
- Pseudoalteromonas translucida (strain TAC 125): ispD (Q3IDQ6)
- Pseudomonas aeruginosa (strain ATCC 15692 / DSM 22644 / CIP 104116 / JCM 14847 / LMG 12228 / 1C / PRS 101 / PAO1): ispD (P57707)
- Pseudomonas aeruginosa (strain UCBPP-PA14): ispD (Q02RA5)
- Pseudomonas entomophila (strain DSM 28517 / CCUG 61470 / CECT 7985 / L48): ispD (Q1I648)
- Pseudomonas fluorescens (strain ATCC BAA-477 / NRRL B-23932 / Pf-5): ispD (Q4KHF4)
- Pseudomonas fluorescens (strain Pf0-1): ispD (Q3KH90)
- Pseudomonas fluorescens (strain SBW25): ispD (C3K6H8)
- Pseudomonas paraeruginosa (strain DSM 24068 / PA7) (Pseudomonas aeruginosa (strain PA7)): ispD (A6V1F5)
- Pseudomonas putida (strain ATCC 47054 / DSM 6125 / CFBP 8728 / NCIMB 11950 / KT2440): ispD (Q88MF7)
- Pseudomonas putida (strain ATCC 700007 / DSM 6899 / JCM 31910 / BCRC 17059 / LMG 24140 / F1): ispD (A5W827)
- Pseudomonas putida (strain GB-1): ispD (B0KSC1)
- Pseudomonas putida (strain W619): ispD (B1JB36)
- Pseudomonas savastanoi pv. phaseolicola (strain 1448A / Race 6) (Pseudomonas syringae pv. phaseolicola (strain 1448A / Race 6)): ispD (Q48F81)
- Pseudomonas syringae pv. syringae (strain B728a): ispD (Q4ZWQ6)
- Pseudomonas syringae pv. tomato (strain ATCC BAA-871 / DC3000): ispD (Q886M1)
- Psychrobacter arcticus (strain DSM 17307 / VKM B-2377 / 273-4): ispD (Q4FR76)
- Psychrobacter cryohalolentis (strain ATCC BAA-1226 / DSM 17306 / VKM B-2378 / K5): ispD (Q1Q9K8)
- Ralstonia nicotianae (strain ATCC BAA-1114 / GMI1000) (Ralstonia solanacearum): ispD (Q8XYW3)
- Rhizobium etli (strain ATCC 51251 / DSM 11541 / JCM 21823 / NBRC 15573 / CFN 42): ispDF (Q2K8V5)
- Rhizobium etli (strain CIAT 652): ispDF (B3PYS4)
- Rhizobium johnstonii (strain DSM 114642 / LMG 32736 / 3841) (Rhizobium leguminosarum bv. viciae): ispDF (Q1MH21)
- Rhizobium leguminosarum bv. trifolii (strain WSM2304): ispDF (B5ZNB6)
- Rhizobium meliloti (strain 1021) (Ensifer meliloti) (Sinorhizobium meliloti): ispDF (Q92Q90)
- Rhizobium rhizogenes (strain K84 / ATCC BAA-868) (Agrobacterium radiobacter): ispDF (B9JF01)
- Rhizorhabdus wittichii (strain DSM 6014 / CCUG 31198 / JCM 15750 / NBRC 105917 / EY 4224 / RW1) (Sphingomonas wittichii): ispDF (A5V2U9)
- Rhodobacter capsulatus (strain ATCC BAA-309 / NBRC 16581 / SB1003): ispDF (Q08113)
- Rhodococcus erythropolis (strain PR4 / NBRC 100887): ispD (C0ZPR7)
- Rhodococcus jostii (strain RHA1): ispD (Q0S890)
- Rhodococcus opacus (strain B4): ispD (C1BAC2)
- Rhodopirellula baltica (strain DSM 10527 / NCIMB 13988 / SH1): ispD (Q7UM15)
- Rhodopseudomonas palustris (strain ATCC BAA-98 / CGA009): ispDF (Q6N6M5)
- Rhodopseudomonas palustris (strain BisA53): ispDF (Q07MZ2)
- Rhodopseudomonas palustris (strain BisB18): ispDF (Q214R1)
- Rhodopseudomonas palustris (strain BisB5): ispDF (Q137C3)
- Rhodopseudomonas palustris (strain HaA2): ispDF (Q2IW23)
- Rhodopseudomonas palustris (strain TIE-1): ispDF (B3QIL5)
- Rhodospirillum rubrum (strain ATCC 11170 / ATH 1.1.1 / DSM 467 / LMG 4362 / NCIMB 8255 / S1): ispDF (Q2RTS1)
- Roseobacter denitrificans (strain ATCC 33942 / OCh 114) (Erythrobacter sp. (strain OCh 114)) (Roseobacter denitrificans): ispD (Q165P6)
- Rubrobacter xylanophilus (strain DSM 9941 / JCM 11954 / NBRC 16129 / PRD-1): ispD (Q1AU08)
- Ruegeria pomeroyi (strain ATCC 700808 / DSM 15171 / DSS-3) (Silicibacter pomeroyi): ispDF (Q5LRN5)
- Ruegeria sp. (strain TM1040) (Silicibacter sp.): ispDF (Q1GGW9)
- Ruthia magnifica subsp. Calyptogena magnifica: ispD (A1AX25)
- Saccharopolyspora erythraea (strain ATCC 11635 / DSM 40517 / JCM 4748 / NBRC 13426 / NCIMB 8594 / NRRL 2338): ispD (A4F6W3)
- Salinibacter ruber (strain DSM 13855 / M31): ispD (Q2S210)
- Salmonella agona (strain SL483): ispD (B5F411)
- Salmonella arizonae (strain ATCC BAA-731 / CDC346-86 / RSK2980): ispD (A9MF28)
- Salmonella choleraesuis (strain SC-B67): ispD (Q57KJ4)
- Salmonella dublin (strain CT_02021853): ispD (B5FTS5)
- Salmonella enteritidis PT4 (strain P125109): ispD (B5QW18)
- Salmonella gallinarum (strain 287/91 / NCTC 13346): ispD (B5RDQ3)
- Salmonella heidelberg (strain SL476): ispD (B4TFW7)
- Salmonella newport (strain SL254): ispD (B4T457)
- Salmonella paratyphi A (strain AKU_12601): ispD (B5BEY4)
- Salmonella paratyphi A (strain ATCC 9150 / SARB42): ispD (Q5PEG1)
- Salmonella paratyphi B (strain ATCC BAA-1250 / SPB7): ispD (A9N2D3)
- Salmonella paratyphi C (strain RKS4594): ispD (C0PXA7)
- Salmonella schwarzengrund (strain CVM19633): ispD (B4TTW1)
- Salmonella typhi: ispD (Q8Z471)
- Salmonella typhimurium (strain LT2 / SGSC1412 / ATCC 700720): ispD (Q8ZMF6)
- Serratia proteamaculans (strain 568): ispD (A8G9Z2)
- Shewanella amazonensis (strain ATCC BAA-1098 / SB2B): ispD (A1S4D9)
- Shewanella denitrificans (strain OS217 / ATCC BAA-1090 / DSM 15013): ispD (Q12PZ2)
- Shewanella frigidimarina (strain NCIMB 400): ispD (Q086A8)
- Shewanella halifaxensis (strain HAW-EB4): ispD (B0TK06)
- Shewanella loihica (strain ATCC BAA-1088 / PV-4): ispD (A3QC79)
- Shewanella oneidensis (strain ATCC 700550 / JCM 31522 / CIP 106686 / LMG 19005 / NCIMB 14063 / MR-1): ispD (Q8EBR2)
- Shewanella pealeana (strain ATCC 700345 / ANG-SQ1): ispD (A8H1S7)
- Shewanella piezotolerans (strain WP3 / JCM 13877): ispD (B8CJP8)
- Shewanella sediminis (strain HAW-EB3): ispD (A8FST0)
- Shigella boydii serotype 18 (strain CDC 3083-94 / BS512): ispD (B2TZI4)
- Shigella boydii serotype 4 (strain Sb227): ispD (Q31XA9)
- Shigella dysenteriae serotype 1 (strain Sd197): ispD (Q32CI3)
- Shigella flexneri: ispD (Q7C093)
- Shigella flexneri serotype 5b (strain 8401): ispD (Q0T1H8)
- Shigella sonnei (strain Ss046): ispD (Q3YYB5)
- Shouchella clausii (strain KSM-K16) (Alkalihalobacillus clausii): ispD (Q5WLT7)
- Sinorhizobium medicae (strain WSM419) (Ensifer medicae): ispDF (A6U8F8)
- Sodalis glossinidius (strain morsitans): ispD (Q2NVM4)
- Solibacter usitatus (strain Ellin6076): ispD (Q027G1)
- Solidesulfovibrio magneticus (strain ATCC 700980 / DSM 13731 / RS-1) (Desulfovibrio magneticus): ispDF (C4XSW4)
- Sphingopyxis alaskensis (strain DSM 13593 / LMG 18877 / RB2256) (Sphingomonas alaskensis): ispDF (Q1GTN0)
- Stenotrophomonas maltophilia (strain K279a): ispD (B2FK90)
- Stenotrophomonas maltophilia (strain R551-3): ispD (B4SR88)
- Streptomyces avermitilis (strain ATCC 31267 / DSM 46492 / JCM 5070 / NBRC 14893 / NCIMB 12804 / NRRL 8165 / MA-4680): ispD (Q82GC8)
- Streptomyces coelicolor (strain ATCC BAA-471 / A3(2) / M145): ispD (Q9L0Q8)
- Sulfurimonas denitrificans (strain ATCC 33889 / DSM 1251) (Thiomicrospira denitrificans (strain ATCC 33889 / DSM 1251)): ispDF (Q30QG7)
- Sulfurovum sp. (strain NBC37-1): ispDF (A6Q7M3)
- Symbiobacterium thermophilum (strain DSM 24528 / JCM 14929 / IAM 14863 / T): ispD (Q67JP5)
- Synechococcus elongatus (strain ATCC 33912 / PCC 7942 / FACHB-805) (Anacystis nidulans R2): ispD (Q31QF6)
- Synechococcus sp. (strain ATCC 27144 / PCC 6301 / SAUG 1402/1) (Anacystis nidulans): ispD (Q5N3T2)
- Synechococcus sp. (strain CC9311): ispD (Q0I880)
- Synechococcus sp. (strain CC9605): ispD (Q3ALY8)
- Synechococcus sp. (strain CC9902): ispD (Q3AWK9)
- Synechococcus sp. (strain JA-3-3Ab) (Cyanobacteria bacterium Yellowstone A-Prime): ispD (Q2JUE5)
- Synechococcus sp. (strain WH7803): ispD (A5GMW9)
- Synechocystis sp. (strain ATCC 27184 / PCC 6803 / Kazusa): ispD (P74323)
- Syntrophobacter fumaroxidans (strain DSM 10017 / MPOB): ispD (A0LIS2)
- Syntrophotalea carbinolica (strain DSM 2380 / NBRC 103641 / GraBd1) (Pelobacter carbinolicus): ispD (Q3A8C6)
- Syntrophus aciditrophicus (strain SB): ispD (Q2LUS9)
- Thermobifida fusca (strain YX): ispD (Q47LV0)
- Thermosipho africanus (strain TCF52B): ispD (B7IF61)
- Thermosipho melanesiensis (strain DSM 12029 / CIP 104789 / BI429): ispD (A6LPA6)
- Thermosynechococcus vestitus (strain NIES-2133 / IAM M-273 / BP-1): ispD (Q8DL91)
- Thermotoga maritima (strain ATCC 43589 / DSM 3109 / JCM 10099 / NBRC 100826 / MSB8): ispD (Q9X1B3)
- Thermotoga neapolitana (strain ATCC 49049 / DSM 4359 / NBRC 107923 / NS-E): ispD (B9K8U1)
- Thermotoga petrophila (strain ATCC BAA-488 / DSM 13995 / JCM 10881 / RKU-1): ispD (A5IMI1)
- Thermotoga sp. (strain RQ2): ispD (B1LBT2)
- Thermus thermophilus (strain ATCC 27634 / DSM 579 / HB8): ispD (Q5SLX2)
- Thermus thermophilus (strain ATCC BAA-163 / DSM 7039 / HB27): ispD (Q72GN3)
- Thiobacillus denitrificans (strain ATCC 25259 / T1): ispD (Q3SK38)
- Tolumonas auensis (strain DSM 9187 / NBRC 110442 / TA 4): ispD (C4LBQ9)
- Treponema pallidum (strain DSM 117211 / Nichols): ispDF (O83525)
- Trichodesmium erythraeum (strain IMS101): ispD (Q118M1)
- Trichormus variabilis (strain ATCC 29413 / PCC 7937) (Anabaena variabilis): ispD (Q3MAF5)
- Tropheryma whipplei (strain TW08/27) (Whipple's bacillus): ispDF (Q83NK3)
- Tropheryma whipplei (strain Twist) (Whipple's bacillus): ispDF (Q83MX3)
- Vesicomyosocius okutanii subsp. Calyptogena okutanii (strain HA): ispD (A5CW51)
- Vibrio atlanticus (strain LGP32) (Vibrio splendidus (strain Mel32)): ispD (B7VK66)
- Vibrio cholerae serotype O1 (strain ATCC 39315 / El Tor Inaba N16961): ispD (Q9KUJ2)
- Vibrio parahaemolyticus serotype O3:K6 (strain RIMD 2210633): ispD (Q87LQ2)
- Vibrio vulnificus (strain CMCP6): ispD (Q8DC60)
- Vibrio vulnificus (strain YJ016): ispD (Q7MHQ4)
- Wigglesworthia glossinidia brevipalpis: ispD (Q8D223)
- Wolbachia pipientis wMel: ispDF (Q73G24)
- Wolbachia sp. subsp. Brugia malayi (strain TRS): ispDF (Q5GSM7)
- Wolinella succinogenes (strain ATCC 29543 / DSM 1740 / CCUG 13145 / JCM 31913 / LMG 7466 / NCTC 11488 / FDC 602W) (Vibrio succinogenes): ispDF (Q7MQW9)
- Xanthomonas campestris pv. campestris (strain 8004): ispD (Q4UTP4)
- Xanthomonas campestris pv. campestris (strain ATCC 33913 / DSM 3586 / NCPPB 528 / LMG 568 / P 25): ispD (Q8P9Z1)
- Xanthomonas campestris pv. campestris (strain B100): ispD (B0RU03)
- Xanthomonas citri pv. citri (strain 306): ispD (Q8PLR8)
- Xanthomonas euvesicatoria pv. vesicatoria (strain 85-10) (Xanthomonas campestris pv. vesicatoria): ispD (Q3BUS8)
- Xanthomonas oryzae pv. oryzae (strain KACC10331 / KXO85): ispD (Q5GYK6)
- Xanthomonas oryzae pv. oryzae (strain MAFF 311018): ispD (Q2P1L0)
- Xanthomonas oryzae pv. oryzae (strain PXO99A): ispD (B2SUA8)
- Xylella fastidiosa (strain 9a5c): ispD (Q9PDT6)
- Xylella fastidiosa (strain M12): ispD (B0U660)
- Xylella fastidiosa (strain M23): ispD (B2I939)
- Xylella fastidiosa (strain Temecula1 / ATCC 700964): ispD (Q87DY4)
- Yersinia pestis: ispD (Q8ZBP6)
- Yersinia pestis (strain Pestoides F): ispD (A4TPZ7)
- Yersinia pestis bv. Antiqua (strain Angola): ispD (A9R119)
- Yersinia pestis bv. Antiqua (strain Nepal516): ispD (Q1CLR6)
- Yersinia pseudotuberculosis serotype I (strain IP32953): ispD (Q66EC3)
- Yersinia pseudotuberculosis serotype IB (strain PB1/+): ispD (B2K577)
- Yersinia pseudotuberculosis serotype O:1b (strain IP 31758): ispD (A7FLX8)
- Yersinia pseudotuberculosis serotype O:3 (strain YPIII): ispD (B1JJF8)
- Zymomonas mobilis subsp. mobilis (strain ATCC 31821 / ZM4 / CP4): ispDF (Q9RNZ1)
